Pathway figure: Zika virus dysregulates human Sertoli cell proteins involved in spermatogenesis with little effect on tight junctions
Paper: Zika virus dysregulates human Sertoli cell proteins involved in spermatogenesis with little effect on tight junctions. Mahamud-ur Rashid, et al. PLoS Negl Trop Dis. 2020 Jun;14(6):e0008335. PMC7279580, F6
Candidate Homo sapiens genes, from OCR of the figure and alias matching: EGF, PGAM1, IGF1, TIMP1, IMPACT
Candidate Mus musculus genes, from OCR of the figure and alias matching: Egf, Pgam1, Timp1, Impact

Caption: ZIKV-induced dysregulation of different proteins and cellular signaling pathways important for spermatogenesis. Energy supply is predicted to be affected by dysregulation of the PPAR signaling and glycolysis pathways. Testicular development could be affected by downregulation of microRNAs and upregulation of STC1, TIMP1, and IGF-1 signaling pathways. BTB integrity could be compromised by upregulation of cytokine (IL-6, IL-15 or ERK/MAPK) signaling pathways. Upregulation of IL-6 and ERK/MAPK signaling could also directly impact the spermatogenesis process. NK-kB and GM-CSF signaling could reduce the sperm count via apoptosis. However, spermatogonial proliferation and maintenance, regulated by EGF and FGF signaling pathway, were significantly upregulated by ZIKV infection, which could also adversely impact the spermatogenesis process.
